RHEA:58688: rifamycin SV + NADH + O2 = rifamycin SV para-naphthoquinone carboxamide + NAD(+) + H2O

Left side:
- rifamycin SV [rifamycin SV(1−)]: CHEBI:84571; formula C37H46NO12, charge -1; SMILES CO[C@H]1/C=C/O[C@@]2(C)Oc3c(C)c([O-])c4c(O)c(cc(O)c4c3C2=O)NC(=O)/C(C)=C\C=C\[C@H](C)[C@H](O)[C@@H](C)[C@@H](O)[C@@H](C)[C@H](OC(C)=O)[C@@H]1C
- NADH [NADH(2−)]: CHEBI:57945; formula C21H27N7O14P2, charge -2; SMILES NC(=O)C1=CN([C@@H]2O[C@H](COP(=O)([O-])OP(=O)([O-])OC[C@H]3O[C@@H](n4cnc5c(N)ncnc54)[C@H](O)[C@@H]3O)[C@@H](O)[C@H]2O)C=CC1
- O2 [dioxygen]: CHEBI:15379; formula O2, charge 0; SMILES O=O
Right side:
- rifamycin SV para-naphthoquinone carboxamide [rifamycin SV para-naphthoquinone carboxamide(2−)]: CHEBI:142728; formula C37H45NO13, charge -2; SMILES CO[C@@H](/C=C/O[C@@]1(C)Oc2c(C)c([O-])c3c(c2C1=O)C(=O)C=C([O-])C3=O)[C@@H](C)[C@@H](OC(C)=O)[C@H](C)[C@H](O)[C@H](C)[C@@H](O)[C@@H](C)/C=C/C=C(/C)C(N)=O
- NAD(+) [NAD(1−)]: CHEBI:57540; formula C21H26N7O14P2, charge -1; SMILES NC(=O)c1ccc[n+]([C@@H]2O[C@H](COP(=O)([O-])OP(=O)([O-])OC[C@H]3O[C@@H](n4cnc5c(N)ncnc54)[C@H](O)[C@@H]3O)[C@@H](O)[C@H]2O)c1
- H2O [water]: CHEBI:15377; formula H2O, charge 0; SMILES O
Reaction SMILES (left to right): CO[C@H]1/C=C/O[C@@]2(C)OC3=C(C)C([O-])=C4C(O)=C(C=C(O)C4=C3C2=O)NC(=O)/C(C)=C\C=C\[C@H](C)[C@H](O)[C@@H](C)[C@@H](O)[C@@H](C)[C@H](OC(C)=O)[C@@H]1C.NC(=O)C1=CN([C@@H]2O[C@H](COP(=O)([O-])OP(=O)([O-])OC[C@H]3O[C@@H](N4C=NC5=C4N=CN=C5N)[C@H](O)[C@@H]3O)[C@@H](O)[C@H]2O)C=CC1.O=O>>CO[C@@H](/C=C/O[C@@]1(C)OC2=C(C)C([O-])=C3C(=O)C([O-])=CC(=O)C3=C2C1=O)[C@@H](C)[C@@H](OC(C)=O)[C@H](C)[C@H](O)[C@H](C)[C@@H](O)[C@@H](C)/C=C/C=C(/C)C(N)=O.NC(=O)C1=CC=C[N+]([C@@H]2O[C@H](COP(=O)([O-])OP(=O)([O-])OC[C@H]3O[C@@H](N4C=NC5=C4N=CN=C5N)[C@H](O)[C@@H]3O)[C@@H](O)[C@H]2O)=C1.[H]O[H]
Status: approved, chemically balanced.
Comment: Multi-step reaction: RHEA:58604 + RHEA:58680 + RHEA:58692 + RHEA:58648 + RHEA:58652

Enzymes curated in Swiss-Prot (1 proteins, 1 organisms):
- Streptomyces venezuelae (strain ATCC 10712 / CBS 650.69 / DSM 40230 / JCM 4526 / NBRC 13096 / PD 04745): rox, Rifampicin monooxygenase (F2R776; physiological direction left-to-right; experimental; PMID:29398560)

Literature: PMID:29398560
